Caption: Autophagy is initiated through inhibition of mTORC1 signaling. This results in the recruitment and coordinated function of induction and nucleation factors (DFCP1, ATG9, ULK1/2, FIP200 Beclin1, VPS34, ATG14L, classIIIPI3K complex, ATG5, ATG12 and ATG16) at the phagophore assembly site (PAS) that assembles at the MAM (mitochondrial associated membrane). Induction and nucleation is followed by the conjugation of phosphatidylethanolamine (PE) onto LC3-I through a reaction involving the ATG12-ATG5-ATG16 complex to form LC3-II bound onto the autophagosome membrane. LC3-II directly interacts with selective autophagy receptors via their LC3-interacting region [] to specifically sequester cargo for autophagic degradation. Upon selection of cargo and closure of the nascent autophagosomal membrane, mature autophagosomes fuse with lysosomes utilizing a SNARE protein, syntaxin 17 (STX17), to form the autolysosome which facilitates degradation of cargo.
Paper: Role of Autophagy in Zika Virus Infection and Pathogenesis. Abhilash I. Chiramel, et al. Virus Res. 2018 Aug 2;254:34-40. PMC5844781, F1
Pathway figure: Role of Autophagy in Zika Virus Infection and Pathogenesis
